Organism: Paraburkholderia xenovorans (strain LB400)

Sub-pathway: sulfite from sulfate
Step 2 of 3: Adenylyl-sulfate kinase, gene cysC (Bxeno_A1954), UniProt Q13ZJ7, EC 2.7.1.25
  adenosine 5'-phosphosulfate + ATP = 3'-phosphoadenylyl sulfate + ADP + H(+) [RHEA:24152]
  Evidence for the pathway: by sequence model

Pathway: hydrogen sulfide biosynthesis (sulfur metabolism) in Paraburkholderia xenovorans (strain LB400).
